(2R)-pristanoyl-CoA = (2S)-pristanoyl-CoA
Rhea reaction RHEA:40447

Left side:
- (2R)-pristanoyl-CoA [(2R)-pristanoyl-CoA(4−)]: CHEBI:77275; formula C40H68N7O17P3S, charge -4; SMILES CC(C)CCCC(C)CCCC(C)CCC[C@@H](C)C(=O)SCCNC(=O)CCNC(=O)[C@H](O)C(C)(C)COP(=O)([O-])OP(=O)([O-])OC[C@H]1O[C@@H](n2cnc3c(N)ncnc32)[C@H](O)[C@@H]1OP(=O)([O-])[O-]
Right side:
- (2S)-pristanoyl-CoA [(2S)-pristanoyl-CoA(4−)]: CHEBI:77099; formula C40H68N7O17P3S, charge -4; SMILES CC(C)CCCC(C)CCCC(C)CCC[C@H](C)C(=O)SCCNC(=O)CCNC(=O)[C@H](O)C(C)(C)COP(=O)([O-])OP(=O)([O-])OC[C@H]1O[C@@H](n2cnc3c(N)ncnc32)[C@H](O)[C@@H]1OP(=O)([O-])[O-]
Reaction SMILES (left to right): CC(C)CCCC(C)CCCC(C)CCC[C@@H](C)C(=O)SCCNC(=O)CCNC(=O)[C@H](O)C(C)(C)COP(=O)([O-])OP(=O)([O-])OC[C@H]1O[C@@H](N2C=NC3=C2N=CN=C3N)[C@H](O)[C@@H]1OP(=O)([O-])[O-]>>CC(C)CCCC(C)CCCC(C)CCC[C@H](C)C(=O)SCCNC(=O)CCNC(=O)[C@H](O)C(C)(C)COP(=O)([O-])OP(=O)([O-])OC[C@H]1O[C@@H](N2C=NC3=C2N=CN=C3N)[C@H](O)[C@@H]1OP(=O)([O-])[O-]
Status: approved, chemically balanced.

Enzymes curated in Swiss-Prot (4 proteins, 4 organisms):
- Homo sapiens (Human): AMACR, Alpha-methylacyl-CoA racemase (Q9UHK6; physiological direction left-to-right; experimental; PMID:7649182, PMID:11893780)
- Mycobacterium tuberculosis (strain ATCC 25618 / H37Rv): mcr, Alpha-methylacyl-CoA racemase (O06543; experimental; PMID:15632186)
- Rattus norvegicus (Rat): Amacr, Alpha-methylacyl-CoA racemase (P70473; physiological direction left-to-right; experimental; PMID:8020470)
- Mus musculus (Mouse): Amacr, Alpha-methylacyl-CoA racemase (O09174; physiological direction left-to-right; by similarity)

Literature: PMID:8020470
